MNXR167110: reaction in the MetaNetX namespace

Reaction: octadecanoyl-CoA + 1-hexadecanoyl-sn-glycero-3-phosphate = 1-hexadecanoyl-2-octadecanoyl-sn-glycero-3-phosphate + CoA
Mass and charge balanced.
Compounds:
- octadecanoyl-CoA (MNXM1104352; chebi:57394), C39H66N7O17P3S, charge -4, SMILES CCCCCCCCCCCCCCCCCC(=O)SCCNC(=O)CCNC(=O)[C@H](O)C(C)(C)COP(=O)([O-])OP(=O)([O-])OC[C@H]1O[C@@H](N2C=NC3=C2N=CN=C3N)[C@H](O)[C@@H]1OP(=O)([O-])[O-]
- 1-hexadecanoyl-sn-glycero-3-phosphate (MNXM732965; chebi:57518), C19H37O7P, charge -2, SMILES CCCCCCCCCCCCCCCC(=O)OC[C@@H](O)COP(=O)([O-])[O-]
- 1-hexadecanoyl-2-octadecanoyl-sn-glycero-3-phosphate (MNXM66474; chebi:72857), C37H71O8P, charge -2, SMILES CCCCCCCCCCCCCCCCCC(=O)O[C@H](COC(=O)CCCCCCCCCCCCCCC)COP(=O)([O-])[O-]
- CoA (MNXM727276; chebi:57287), C21H32N7O16P3S, charge -4, SMILES CC(C)(COP(=O)([O-])OP(=O)([O-])OC[C@H]1O[C@@H](N2C=NC3=C2N=CN=C3N)[C@H](O)[C@@H]1OP(=O)([O-])[O-])[C@@H](O)C(=O)NCCC(=O)NCCS

The same reaction in each source database:
- Rhea 35907: 1-hexadecanoyl-sn-glycero-3-phosphate + octadecanoyl-CoA = 1-hexadecanoyl-2-octadecanoyl-sn-glycero-3-phosphate + CoA
